ZDB-PUB-200422-127 enabled by gdf6a Drer
Organism: Danio rerio
Type: Gene Ontology causal activity model
Gene products: gdf6a

Activities:
1. activity of gdf6a [PMID 32293666]
   is causally upstream of or within eye photoreceptor cell development [PMID 32293666]
Other statements:
- eye photoreceptor cell development
- gdf6a
- molecular_function